beta-phosphoglucomutase
Rhea reaction RHEA:20113

Enzyme classification: EC 5.4.2.6, beta-phosphoglucomutase
Equation: beta-D-glucose 1-phosphate = beta-D-glucose 6-phosphate
Participants:
- beta-D-glucose 1-phosphate [β-D-glucose 1-phosphate(2−)]: CHEBI:57684; formula C6H11O9P, charge -2; SMILES O=P([O-])([O-])O[C@@H]1O[C@H](CO)[C@@H](O)[C@H](O)[C@H]1O
- beta-D-glucose 6-phosphate [β-D-glucose 6-phosphate(2−)]: CHEBI:58247; formula C6H11O9P, charge -2; SMILES O=P([O-])([O-])OC[C@H]1O[C@@H](O)[C@H](O)[C@@H](O)[C@@H]1O
Reaction SMILES (left to right): O=P([O-])([O-])O[C@@H]1O[C@H](CO)[C@@H](O)[C@H](O)[C@H]1O>>O=P([O-])([O-])OC[C@H]1O[C@@H](O)[C@H](O)[C@@H](O)[C@@H]1O
Status: approved, chemically balanced.
Gene Ontology function: GO:0008801 beta-phosphoglucomutase activity
Cross-references: M-CSA M0206; EcoCyc BETA-PHOSPHOGLUCOMUTASE-RXN; MetaCyc BETA-PHOSPHOGLUCOMUTASE-RXN; KEGG R02728

Enzymes curated in Swiss-Prot (7 proteins, 7 organisms):
- Escherichia coli (strain K12): ycjU, Beta-phosphoglucomutase (P77366; experimental; PMID:29684280)
- Lactococcus lactis subsp. lactis (strain IL1403) (Streptococcus lactis): pgmB, Beta-phosphoglucomutase (P71447; experimental; PMID:15005616, PMID:15996095, PMID:9084169)
- Mycobacterium tuberculosis (strain ATCC 25618 / H37Rv): Rv3400, Beta-phosphoglucomutase (P9WKZ7; experimental; PMID:38501428)
- Bacillus subtilis (strain 168): yvdM, Beta-phosphoglucomutase (O06995; by similarity)
- Mycobacterium bovis (strain ATCC BAA-935 / AF2122/97): BQ2027_MB3433, Beta-phosphoglucomutase (P65070; by similarity)
- Mycobacterium leprae (strain TN): ML0393, Beta-phosphoglucomutase (Q49741; by similarity)
- Mycobacterium tuberculosis (strain CDC 1551 / Oshkosh): MT3508, Beta-phosphoglucomutase (P9WKZ6; by similarity)

Literature: PMID:15826149, PMID:12637673, PMID:16784233, PMID:15337123, PMID:38501428, PMID:15996095
